Organism: Homo sapiens
Source: miRTarBase
Content: experimentally tested microRNA to target interactions; genes are those of the organism named

Weak evidence from HITS-CLIP, PMID 19536157 (1):
ZNF460

Weak evidence from HITS-CLIP, PMID 23313552 (1):
CTPS1

Weak evidence from HITS-CLIP, PMID 23824327 (5):
RIF1, IFNAR2, ARSK, FAM227A, SPINDOC

Weak evidence from PAR-CLIP, PMID 21572407 (1):
TECPR2

Weak evidence from PAR-CLIP, PMID 23592263 (5):
- CABLES1 (Cdk5 and Abl enzyme substrate 1)
- DAZAP2 (DAZ associated protein 2)
- NANOS1 (nanos C2HC-type zinc finger 1)
- YWHAZ (tyrosine 3-monooxygenase/tryptophan 5-monooxygenase activation protein zeta)
- ZNF607 (zinc finger protein 607)

Weak evidence from PAR-CLIP, PMID 26701625 (1):
- N4BP1 (NEDD4 binding protein 1)

Weak evidence from PAR-CLIP, PMID 27292025 (3):
- CEP97 (centrosomal protein 97)
- KDM6B (lysine demethylase 6B)
- MIDN (midnolin)

microRNA: hsa-miR-4737
